Organism: Lactobacillus plantarum WCFS1
Source: RegPrecise 3
Regulator type: RNA regulatory element
Size: 2 genes in 2 operons
Method: comparative genomics reconstruction; positions are relative to the first gene's start codon

Regulated operons:
- brnQ. Element: TAAACGTGATGATCA... at -444 (score 99.2). Genes: brnQ (lp_0399): Branched-chain amino acid transport system carrier protein.
- valS. Element: ACAACCAGCAATGAG... at -287 (score 109.8). Genes: valS (lp_2322): Valyl-tRNA synthetase (EC 6.1.1.9).

Regulon: T-box(Val) regulon
Biological process: Amino acid metabolism
Effector: Val-tRNA
Regulator family: RF00230
Regulog: T-box(Val) - Lactobacillaceae
